Organism: Bos taurus
Type: enzyme
General function: Involved in protein binding

Associated metabolites
Potassium

Protein: BTB/POZ domain-containing protein KCTD18 (gene KCTD18, UniProt Q29RJ0, BMDBP02607)